# Non-protein Signaling
Organism: Homo sapiens
Source: CellChatDB complex, category

Members (109):
- ADORA1, ADORA2A, ADORA2B, ADORA3, ADRA1A, ADRA1B, ADRA1D, ADRA2A, ADRA2B, ADRA2C, ADRB1, ADRB2, ADRB3, AR, CHRM1, CHRM2, CHRM3, CHRM4, CHRM5, CHRNA7, CNR1, CNR2, CYSLTR1, CYSLTR2, DRD1, DRD2, DRD3, DRD4, DRD5, ESR1, ESR2, FPR2, GABBR1, GABBR2, GLRA2, GPER1, GPR55, GRIA1, GRIA2, GRIA3, GRIA4, GRID2, GRIK1, GRIK2, GRIK3, GRM1, GRM2, GRM3, GRM4, GRM5
- GRM6, GRM7, GRM8, HRH1, HRH2, HRH3, HRH4, HTR1A, HTR1B, HTR1D, HTR1E, HTR1F, HTR2A, HTR2B, HTR2C, HTR3A, HTR3B, HTR3C, HTR3D, HTR3E, HTR4, HTR5A, HTR6, HTR7, LTB4R, LTB4R2, MTNR1A, MTNR1B, NR1H2, NR1H3, NR1H4, NR1I2, NR3C1, NR3C2, OPRD1, OPRK1, OPRL1, OPRM1, PGR, PNOC, PPARA, PPARD, PPARG, PTGDR, PTGDR2, PTGER1, PTGER2, PTGER3, PTGER4, PTGFR
- PTGIR, RORA, RORB, RORC, TBXA2R, THRA, THRB, TSHR, VDR